Organism: Arabidopsis thaliana
Source: AraCyc PMN 17

Steps:
1. propane-1,3-diamine + H2O + dioxygen => 3-aminopropanal + ammonium + hydrogen peroxide (EC 1.4.3.22)
   no enzyme is linked to this step in the database
2. 3-aminopropanal + NAD(P)+ + H2O => β-alanine + NAD(P)H + 2 H+ (EC 1.2.1.8)
   no enzyme is linked to this step in the database

The pathway described above is: β-alanine biosynthesis I

Identifier: PWY-3981
Pathway class: β Alanine Biosynthesis
Linked pathways: spermine -> spermine biosynthesis; spermidine -> spermidine biosynthesis I; β-alanine -> phosphopantothenate biosynthesis I

Summary:
Supporting evidence for this pathway in Arabidopsis thaliana col: This pathway is on the list of Common Viridiplantae Pathways (CVP) generated for the COMET project, which includes pathways that are thought to be present in all or most Viridiplantae species including algae. All UPP pathways are automatically imported into databases regardless of Pathologic predictions. Summary from MetaCyc: General Background β-Alanine is a central component of pantothenate biosynthesis. In bacteria the synthesis of β-alanine occurs through the decarboxylation of L-aspartate (see β-alanine biosynthesis III). This route of biosynthesis however appears to be unique to prokaryotes and absent in eukaryotes. In several plants species as well as yeast β-alanine was shown to be derived from the degradation of polyamines such as spermine and spermidine. Radiotracer experiments in Zea mays showed that maize shoots can convert spermidine and spermine to β-alanine and its biosynthesis intermediate 1,3-diaminopropane. Similarly fruit pericarp discs of tomato (Solanum lycopersicum) were shown to catabolize radiolabeled spermidine to putrescine and β-alanine.
